Probable guanine deaminase (GUD1, YDL238C, UniProt Q07729); also called Guanase, Guanine aminase, Guanine aminohydrolase, GAH

Organism: Saccharomyces cerevisiae S288C
EC: 3.5.4.3
Location: Cytoplasmic
General function: Involved in hydrolase activity
Specific function: Catalyzes the hydrolytic deamination of guanine, producing xanthine and ammonia

Pathways
Purine metabolism (ec00230)

Reactions
water + hydron + Guanine => Xanthine + Ammonium

Metabolites
Ammonia; Xanthine; Ammonium; Guanine; 9H-xanthine; hydron; water

Gene Ontology
Function: guanine deaminase activity; catalytic activity; binding; ion binding; cation binding; metal ion binding; transition metal ion binding; zinc ion binding; hydrolase activity; hydrolase activity, acting on carbon-nitrogen (but not peptide) bonds; hydrolase activity, acting on carbon-nitrogen (but not peptide) bonds, in cyclic amidines

References
PMID 9169867, PMID 14562106